Iron Compounds
Rattus norvegicus, Comparative Toxicogenomics Database, MeSH D058085

Iron Compounds results in decreased expression of mRNA:
- Tfrc (PMID 9504407)

Effects on cell and tissue processes:
- 1,10-phenanthroline inhibits the reaction [Iron Compounds results in increased apoptotic process], in Hepatocytes, Cells, Cultured (PMID 14680689)
- 2,2'-Dipyridyl inhibits the reaction [Iron Compounds results in increased apoptotic process], in Hepatocytes, Cells, Cultured (PMID 14680689)
- Deferoxamine inhibits the reaction [Iron Compounds results in increased apoptotic process], in Hepatocytes, Cells, Cultured (PMID 14680689)
- Iron Compounds results in increased apoptotic process, in Hepatocytes, Cells, Cultured (PMID 14680689)
- 6-hydroxy-2,5,7,8-tetramethylchroman-2-carboxylic acid inhibits the reaction [Iron Compounds results in increased cell death], in Hippocampus, Neurons, Cells, Cultured (PMID 20561156)
- Iron Compounds results in increased cell death, in Hippocampus, Neurons, Cells, Cultured (PMID 20561156)
